Possible Homo sapiens genes, matched automatically to the figure's text: IGF1, INS, INSR, IGFBP2, IGFBP6, IGFBP5, IGFBP3, IGFBP1, IGFBP4, GH1, GHR, GHRHR, SHC1, IRS4, IRS1, IRS2, PTEN, PIK3R1, PIK3CB, PIK3CA, PDPK1, AKT1, AKT2, AKT3
Possible Mus musculus genes, matched automatically to the figure's text: Igf1, Insr, Igfbp2, Igfbp6, Igfbp5, Igfbp3, Igfbp1, Igfbp4, Insrr, Igf1r, Ghr, Ghrhr, Shc1, Irs4, Irs1, Irs2, Pten, Pik3r1, Pik3cb, Pik3ca, Pdpk1, Akt1, Akt2, Akt3

Caption: . Graphic of insulin/IGF1 signaling pathway showing proteins encoded by scanned genes.
Paper: Association of common genetic variation in the insulin/IGF1 signaling pathway with human longevity. Ludmila Pawlikowska, et al. Aging Cell. ;8(4):460-472. PMC3652804, F1
Pathway figure: Association of common genetic variation in the insulin/IGF1 signaling pathway with human longevity
